An enzyme

Reaction:
- (S)-malate + NAD+ = oxaloacetate + NADH + H+

Reactions in KEGG:
- (S)-Malate + NAD+ <=> Oxaloacetate + NADH + H+ (R00342)
- (2R)-3-Sulfolactate + NAD+ <=> 3-Sulfopyruvate + NADH + H+ (R07136)
- 3-(3,5-Diiodo-4-hydroxyphenyl)lactate + NAD+ <=> 3,5-Diiodo-4-hydroxyphenylpyruvate + NADH + H+ (R03431)

Substrates:
- (S)-malate; NAD+

Products:
- oxaloacetate; NADH; H+

Pathways:
- Citrate cycle (TCA cycle) (map00020)
- Cysteine and methionine metabolism (map00270)
- Pyruvate metabolism (map00620)
- Glyoxylate and dicarboxylate metabolism (map00630)
- Methane metabolism (map00680)
- Carbon fixation in photosynthetic organisms (map00710)
- Carbon fixation pathways in prokaryotes (map00720)
- Metabolic pathways (map01100)
- Biosynthesis of secondary metabolites (map01110)
- Microbial metabolism in diverse environments (map01120)

Name of this enzyme: (S)-malate dehydrogenase (NAD+, oxaloacetate-forming)
EC 1.1.1.37
Class: Oxidoreductases > Acting on the CH-OH group of donors > With NAD+ or NADP+ as acceptor
Systematic name: (S)-malate:NAD+ oxidoreductase
Also called: malic dehydrogenase (ambiguous); L-malate dehydrogenase (ambiguous); NAD-L-malate dehydrogenase (ambiguous); malic acid dehydrogenase (ambiguous); NAD-dependent malic dehydrogenase (ambiguous); NAD-malate dehydrogenase (ambiguous); NAD-malic dehydrogenase (ambiguous); malate (NAD) dehydrogenase (ambiguous); NAD-dependent malate dehydrogenase (ambiguous); NAD-specific malate dehydrogenase (ambiguous); NAD-linked malate dehydrogenase (ambiguous); MDH (ambiguous); L-malate-NAD+ oxidoreductase (ambiguous); malate dehydrogenase (ambiguous); aromatic alpha-keto acid; KAR; 2-oxo acid reductase

Comment:
- There are several forms of malate dehydrogenases that differ in their use of substrates and cofactors. This NAD+-dependent enzyme forms oxaloacetate and unlike EC 1.1.1.38, malate dehydrogenase (oxaloacetate-decarboxylating), is unable to convert it to pyruvate. Also oxidizes some other 2-hydroxydicarboxylic acids and aromatic alpha-keto acids. cf. EC 1.1.1.82, malate dehydrogenase (NADP+), EC 1.1.1.299, malate dehydrogenase [NAD(P)+] and EC 1.1.5.4, malate dehydrogenase (quinone).

Orthologs:
- malate dehydrogenase (MDH1, K00025): human MDH1; Arabidopsis c-NAD-MDH1, c-NAD-MDH2, c-NAD-MDH3
- malate dehydrogenase (mdh, K00024): E. coli mdh
- malate dehydrogenase (MDH2, K00026): human MDH2; budding yeast MDH3, MDH1, MDH2; Arabidopsis mMDH1, PMDH1, mMDH2, MDH, PMDH2

History:
- EC 1.1.1.37 created 1961 (EC 1.1.1.96 created 1966, incorporated 2025), modified 2025

References:
- WOLFE RG and NEILANDS JB. Some molecular and kinetic properties of heart malic dehydrogenase. J Biol Chem 221:61-9 (1956) PMID:13345798
- Guha A et al. Beef heart malic dehydrogenases. VII. Reactivity of sulfhydryl groups and conformation of the supernatant enzyme. J Biol Chem 243:609-15 (1968) PMID:5637713
- McReynolds MS and Kitto GB. Purification and properties of Drosophila malate dehydrogenases. Biochim Biophys Acta 198:165-75 (1970) PMID:4313528
- Banaszak LJ and Bradshaw RA. Malate dehydrogenase. In: Boyer PD (ed). The Enzymes. 3rd ed. Vol. 11. New York: Academic Press; 1975. p. 369-396.
- Friedrich CA et al. The reduction of aromatic alpha-keto acids by cytoplasmic malate dehydrogenase and lactate dehydrogenase. Biochem Genet 25:657-69 (1987) PMID:2449162
- Friedrich CA et al. Biochemical and genetic identity of alpha-keto acid reductase and cytoplasmic malate dehydrogenase from human erythrocytes. Ann Hum Genet 52:25-37 (1988) PMID:3052244
